MNXR104618: Succinate transport via ABC system

Reaction: H(+) (MNXM1) [side 1] + succinate (MNXM25) [side 1] + ADP (MNXM40333) [side 1] + phosphate (MNXM9) [side 1] = succinate (MNXM25) [side 2] + ATP (MNXM3) [side 1] + H2O (WATER) [side 1]
Mass and charge balanced. Transport between compartments.

The same reaction in each source database:
- BiGG SUCCabc (Succinate transport via ABC system): ADP C10H12N5O10P2 [cytosol] + H+ [cytosol] + Phosphate [cytosol] + Succinate [cytosol] = ATP C10H12N5O13P3 [cytosol] + H2O H2O [cytosol] + Succinate [extracellular]
- ModelSEED rxn10138 (Succinate transport via ABC system; SUCCabc): H2O [inside] + ATP [inside] + Succinate [outside] = ADP [inside] + Phosphate [inside] + Succinate [inside] + H+ [inside]
